Organism: Escherichia coli K-12 MG1655
General function: response to antibiotic
Specific function: Confers resistance to fosfomycin and deoxycholate.

## Gene Ontology
Function: drug transmembrane transport; integral component of plasma membrane; response to antibiotic; transmembrane transporter activity

Protein: Multidrug resistance protein MdtG (mdtG, b1053, UniProt P25744)